00780 - Biotin metabolism in Parageobacillus thermoglucosidasius
Subsystem of Parageobacillus thermoglucosidasius NCIMB 11955 genome-scale model (BioModels BIOMD0000001084), a genome-scale metabolic model of Parageobacillus thermoglucosidasius. It holds 20 reactions and 10 genes.

reaction | equation | compartment | EC | gene rule | PMID
butyryl-[acyl-carrier protein]:malonyl-[acyl-carrier-protein] C-acyltransferase (decarboxylating) | Butyryl-[acp] + Malonyl-[acyl-carrier + H+ → 3-Oxohexanoyl-[acp] + Acyl-carrier + CO2 | cytosol | 2.3.1.41, 2.3.1.85, 2.3.1.86, 2.3.1.179, 2.3.1.- | RTMO12345 | -
Pimelate-Coa:ACP transferase | Acyl-carrier + Pimeloyl-CoA ⇌ CoA + 4 H+ + Pimeloyl-[acyl-carrier protein] | cytosol | - | RTMO06170 | -
hexanoyl-[acyl-carrier protein]:malonyl-[acyl-carrier-protein] C-acyltransferase (decarboxylating) | Hexanoyl-ACP (n-C6:0ACP) + Malonyl-[acyl-carrier + H+ → 3-Oxooctanoyl-[acp] + Acyl-carrier + CO2 | cytosol | 2.3.1.41, 2.3.1.85, 2.3.1.86, 2.3.1.179, 2.3.1.- | RTMO12345 | -
Octanoyl-[acyl-carrier protein]:malonyl-[acyl-carrier-protein] C-acyltransferase (decarboxylating) | Octanoyl-[acp] + Malonyl-[acyl-carrier + H+ → 3-Oxodecanoyl-[acp] + Acyl-carrier + CO2 | cytosol | 2.3.1.41, 2.3.1.85, 2.3.1.86, 2.3.1.179, 2.3.1.- | RTMO12345 | -
Decanoyl-[acyl-carrier protein]:malonyl-[acyl-carrier-protein] C-acyltransferase (decarboxylating) | Decanoyl-[acp] + Malonyl-[acyl-carrier + H+ → 3-Oxododecanoyl-[acp] + Acyl-carrier + CO2 | cytosol | 2.3.1.41, 2.3.1.85, 2.3.1.86, 2.3.1.179, 2.3.1.- | RTMO12345 | -
dodecanoyl-[acyl-carrier-protein]:malonyl-[acyl-carrier-protein] C-acyltransferase (decarboxylating) | Dodecanoyl-[acyl-carrier + Malonyl-[acyl-carrier + H+ → Acyl-carrier + 5-Hydroxy-2,4-dioxopentanoate + CO2 | cytosol | 2.3.1.41, 2.3.1.85, 2.3.1.86, 2.3.1.179, 2.3.1.- | RTMO12345 | -
Tetradecanoyl-[acyl-carrier protein]:malonyl-[acyl-carrier-protein] C-acyltransferase (decarboxylating) | Tetradecanoyl-[acp] + Malonyl-[acyl-carrier + H+ → 3-Oxohexadecanoyl-[acp] + Acyl-carrier + CO2 | cytosol | 2.3.1.41, 2.3.1.85, 2.3.1.86, 2.3.1.179, 2.3.1.- | RTMO12345 | -
3-oxoacyl-[acyl-carrier-protein] reductase (n-C4:0) | Acetoacetyl-[acp] + NADPH + H+ → NADP+ + (3R)-3-Hydroxybutanoyl-[acyl-carrier | cytosol | 1.1.1.100 | RTMO06146 | -
Enoyl-[acyl-carrier-protein] reductase (NADPH) (n-C16:0) | trans-Hexadec-2-enoyl-[acp] + NADPH + H+ → Hexadecanoyl-[acp] + NADP+ | cytosol | 1.3.1.10 | RTMO12345 | -
beta-ketoacyl-[acyl-carrier-protein] synthase I | Hexadecanoyl-[acp] + Malonyl-[acyl-carrier + H+ → 3-Oxostearoyl-[acp] + Acyl-carrier + CO2 | cytosol | 2.3.1.41, 2.3.1.179, 2.3.1.199, 2.3.1.- | RTMO12345 | -
L-xylulose reductase | 3-Oxostearoyl-[acp] + NADPH + H+ ⇌ 3-Hydroxyoctadecanoyl-[acp] + NADP+ | cytosol | 1.1.1.100, 2.3.1.- | RTMO12345 | -
pimeloyl-[acyl-carrier protein] synthase | Hexadecanoyl-[acp] + 2 flavin + 3 Oxygen → 3 H2O + 2 FMN + Pimeloyl-[acyl-carrier protein] + Nonanal | cytosol | 1.14.14.46 | RTMO06171 | -
Enoyl-[acyl-carrier-protein] reductase (NADPH) (n-C18:0) | (2E)-Octadecenoyl-[acp] + NADPH + H+ → Octadecanoyl-[acyl-carrier protein] + NADP+ | cytosol | 1.3.1.10 | RTMO12345 | -
8-amino-7-oxononanoate synthase | L-Alanine + Pimeloyl-CoA → CoA + CO2 + 4 H+ + 8-Amino-7-oxononanoate | cytosol | 2.3.1.47 | RTMO06169 | -
Adenosylmethionine-8-amino-7-oxononanoate transaminase | S-Adenosyl-L-methionine + 8-Amino-7-oxononanoate → 7,8-Diaminononanoate + S-Adenosyl-4-methylthio-2-oxobutanoate | cytosol | 2.6.1.62 | BioD | -
Dethiobiotin synthase | CO2 + ATP + 7,8-Diaminononanoate → 3 H+ + ADP + Orthophosphate + Dethiobiotin | cytosol | 6.3.3.3 | BioD | -
biotin synthase | S-Adenosyl-L-methionine + Dethiobiotin + [2Fe-2S] iron-sulfur cluster → 5'-Deoxyadenosine + L-Methionine + H+ + Biotin + [2Fe-2S] desulfurated iron-sulfur cluster | cytosol | 2.8.1.6 | BioB | -
[2Fe-2S] regeneration | [Enzyme]-S-sulfanylcysteine + [2Fe-2S] desulfurated iron-sulfur cluster → [Enzyme]-cysteine + [2Fe-2S] iron-sulfur cluster | cytosol | - | RTMO06165 | -
biotin:CoA ligase (AMP-forming); biotin:apo-[carboxylase] ligase (AMP-forming); ATP:biotin adenylyltransferase | ATP + H+ + Biotin → Pyrophosphate + Biotinyl-5-AMP | cytosol | 6.2.1.11, 6.3.4.9, 6.3.4.10, 6.3.4.11, 6.3.4.15 | RTMO05975 | -
Biotinyl-5’-AMP:apo-[carboxylase] ligase (AMP-forming) | H2O + Biotinyl-5-AMP ⇌ AMP + 2 H+ + Biotin | cytosol | 6.3.4.9, 6.3.4.10, 6.3.4.11, 6.3.4.15 | RTMO05976 | -